Organisms with evidence: Chrysosplenium americanum, Oryza sativa Japonica Group, Arabidopsis thaliana, Glycine max, Ocimum basilicum
Source: MetaCyc

Reactions in order:
1. S-adenosyl-L-methionine + luteolin => S-adenosyl-L-homocysteine + chrysoeriol + H+ (EC 2.1.1.42)
   enzyme: luteolin 3'-O-methyltransferase, gene not recorded (protein flavonol 3'-O-methyltransferase)
   enzyme: luteolin 3'-O-methyltransferase, gene not recorded (protein phenylpropanoid and flavonoid O-methyltransferase); cofactors: Mg2+
   enzyme: luteolin 3'-O-methyltransferase [Chrysosplenium americanum], encoded by OMT2 (Q42653)
   enzyme: luteolin 3'-O-methyltransferase [Oryza sativa], encoded by ROMT-9 (Os08g0157500)
   enzyme: luteolin 3'-O-methyltransferase [Arabidopsis thaliana], encoded by CCoAOMT7 (At4g26220); cofactors: Mg2+
   enzyme: luteolin 3'-O-methyltransferase [Oryza sativa], encoded by ROMT-15 (Os08g0498100); cofactors: Mg2+
   enzyme: luteolin O-methyltransferase [Glycine max], encoded by SOMT-9 (SOMT-9)
   enzyme: luteolin O-methyltransferase [Chrysosplenium americanum], encoded by OMT1
   enzyme: luteolin O-methyltransferase [Ocimum basilicum], encoded by PFOMT-1

Genes (7): OMT2, ROMT-9, CCoAOMT7, ROMT-15, SOMT-9, OMT1, PFOMT-1

This is the pathway chrysoeriol biosynthesis

Identifier: PWY-6232
Synonyms: chrysoeriol biosynthesis,3'-O-Methylluteolin biosynthesis,5,7,4'-trihydroxy-3'-methoxyflavone biosynthesis
Pathway class: Flavonoid Biosynthesis
Expected taxonomic range: Viridiplantae
